Regulon: LldR regulon
Species: Mycobacterium smegmatis str. MC2 155
Database: RegPrecise 3
Biological process: Lactate utilization
Effector: L-lactate
Regulator family: GntR/Others
Regulator locus tag: MSMEG_0596
Regulog: LldR - Mycobacteriaceae
Regulator type: Transcription factor
Size: 4 genes in 2 operons
Method: comparative genomics reconstruction; positions are relative to the first gene's start codon

Regulated operons:
- lldR. Sites: TGTGGTCTGACCACA at -76 (score 6.2); TGTGGTCAGACCACA at -42 (score 6.2). Genes: lldR (MSMEG_0596): Lactate-responsive regulator LldR in Actinobacteria, GntR family.
- lldE-lldF-lldG. Sites: TGTGGTCTGACCACA at -62 (score 6.2); TGTGGTCAGACCACA at -28 (score 6.2). Genes: lldE (MSMEG_0595): L-lactate dehydrogenase, Fe-S oxidoreductase subunit LldE; lldF (MSMEG_0594): L-lactate dehydrogenase, Iron-sulfur cluster-binding subunit LldF; lldG (MSMEG_0593): L-lactate dehydrogenase, subunit LldG.
